Complex: PIK3CA-PIK3R2 complex
Organism: Bos taurus
Source: CORUM 5.0

Subunits:
PIK3CA
PIK3R2